MNXR130640: cruzipain

Reaction: FSKQ-N-(2,4-dinitrophenyl)ethylenediamine + 2-Aminobenzoyl-ALR = 2-Aminobenzoyl-ALRFSKQ-N-(2,4-dinitrophenyl)ethylenediamine + H2O
Not balanced or not checked.
Compounds:
- FSKQ-N-(2,4-dinitrophenyl)ethylenediamine (MNXM162473; sabiorkM:25747)
- 2-Aminobenzoyl-ALR (MNXM164106; sabiorkM:25641)
- 2-Aminobenzoyl-ALRFSKQ-N-(2,4-dinitrophenyl)ethylenediamine (MNXM165699; sabiorkM:26739)
- H2O (WATER; mnx:WATER), H2O, charge 0, SMILES [H]O[H]
EC numbers: 3.4.22.51 (cruzipain)

The same reaction in each source database:
- SABIO-RK 11607: H2O + 2-Aminobenzoyl-ALRFSKQ-N-(2,4-dinitrophenyl)ethylenediamine = 2-Aminobenzoyl-ALR + FSKQ-N-(2,4-dinitrophenyl)ethylenediamine
